Cilium organization enabled by rab23 Drer
GO-CAM causal activity model. Organism: Danio rerio.

Activities:
1. activity of rab23 [mutant phenotype: PMID 40825043]
   is causally upstream of or within cilium organization [mutant phenotype: PMID 40825043]

Gene products: rab23